Pathway figure: ERAD pathways and mechanisms of ERAD inhibition
Paper: Inhibition of Endoplasmic Reticulum-associated Degradation Rescues Native Folding in Loss of Function Protein Misfolding Diseases. Fan Wang, et al. J Biol Chem. 2011 Dec 16;286(50):43454-43464. PMC3234808, FIGURE 1

Caption: ERAD pathways and mechanisms of ERAD inhibition. As newly synthesized polypeptides are translocated into the ER, they are immediately recognized by BiP, which promotes substrate folding and solubility. They are then marked with an oligosaccharide precursor (GlcNAc2-Man9-Glc3), which is sequentially trimmed to allow substrate interaction with the lectin chaperones CNX and CRT. Specifically, interaction with the lectin chaperones occurs upon cleavage of the two terminal glucoses by glucosidase I and II and is terminated by removal of the last outermost glucose residue (GlcNAc2-Man9) by glucosidase II. At this point, natively folded proteins exit the ER, whereas partially folded intermediates are reglucosylated by UDP-glucose:glycoprotein glucosyltransferase (UGGT) and re-enter the lectin folding cycle. In order to prevent excessive accumulation of folding intermediates, unstable misfolding-prone substrates are processed by ER mannosidase I, which cleaves three to four mannose residues from the oligosaccharidic group and promotes substrate binding with the ER degradation-enhancing α-mannosidase-like lectins (EDEM). ERAD substrates are then retrotranslocated to the cytoplasm via the Sec61 retrotranslocon and polyubiquitinated. Substrate retrotranslocation is mediated by the p97 complex, which includes ubiquitin fusion degradation 1 (Ufd1) and nuclear protein localization 4 (Npl4). p97 ATPase provides the driving force for substrate extraction and shuffling to the proteasome. As shown in the schematic, kifunensine and eeyarestatin I, small molecules that function as ERAD inhibitors, block different steps of the ERAD pathway. Kifunensine inhibits ER mannosidase I, and eeyarestatin I inhibits p97 ATPase activity.
